enabled by TERB1 Hsap PMID:30718482
GO-CAM causal activity model. Organism: Homo sapiens.

Activities in causal order:
1. protein binding, enabled by TERB2 [physical interaction: PMID 30718482]
   input: MAJIN [PMID 30718482]
   occurs in: nuclear membrane [PMID 30718482]

2. protein binding, enabled by MAJIN [physical interaction: PMID 30718482]
   input: TERB2 [PMID 30718482]
   occurs in: nuclear membrane [PMID 30718482]

3. protein binding, enabled by TERB1 [physical interaction: PMID 30718482]
   input: TERB2 [PMID 30718482]

4. protein binding, enabled by TERB2 [physical interaction: PMID 30718482]
   input: TERB1 [PMID 30718482]

5. activity of MAJIN [direct assay: PMID 30718482]
   is causally upstream of or within step 6 (protein localization to nuclear envelope) [direct assay: PMID 30718482]

6. protein localization to nuclear envelope
   input: TERB2 [PMID 30718482]
Other statements:
- TERB1 (located in nuclear envelope) [direct assay: PMID 30718482]
- TERB2 (located in nuclear envelope) [direct assay: PMID 30718482]

Gene products: MAJIN, TERB1, TERB2